Pathway figure: Simplified photosynthetic metabolism in the chloroplasts of C3 plants considered for M_DFBA
Paper: Photosynthetic metabolism of C3 plants shows highly cooperative regulation under changing environments: A systems biological analysis. Ruoyu Luo, et al. Proc Natl Acad Sci U S A. 2009 Jan 20;106(3):847-852. PMC2615022, F2

Caption: Simplified photosynthetic metabolism in the chloroplasts of C3 plants considered for M_DFBA. This consisted of 8 metabolites (Rubisco, RuBP, PGA, ATP, ADP, Pi, NADP, and NADPH) and 5 reactions (V1, dark reaction; V2, photorespiration; V3, RuBP regeneration; V4, light reaction; V5:, ATP synthesis). Through pathway analysis the main output of this network is defined as PGA, thus the simplified input consists of Pi, CO2, and O2.
